MNXR117781: RXN-12871.c

Reaction: 2-carboxy-L-lyxonate (MNXM14212) + H(+) (MNXM1) = 2-carboxy-L-lyxonolactone (MNXM9798) + H2O (WATER)
Mass and charge balanced.
Compounds:
- 2-carboxy-L-lyxonate (MNXM14212; chebi:149765), C6H8O8, charge -2, SMILES O=C([O-])C(O)(C(=O)[O-])[C@H](O)[C@@H](O)CO
- H(+) (MNXM1; mnx:PROTON), H, charge 1, SMILES [H+]
- 2-carboxy-L-lyxonolactone (MNXM9798; chebi:189412), C6H7O7, charge -1, SMILES O=C([O-])C1(O)C(=O)O[C@@H](CO)[C@H]1O
- H2O (WATER; mnx:WATER), H2O, charge 0, SMILES [H]O[H]

The same reaction in each source database:
- MetaCyc RXN-12871: 2-carboxy-L-lyxonolactone + H2O => 2-carboxy-L-lyxonate + H+
- Rhea 70335: 2-carboxy-L-lyxonolactone + H2O = 2-carboxy-L-lyxonate + H(+)
- ModelSEED rxn23219 (RXN-12871.c): H2O + 2-carboxy-L-xylonolactone = H+ + 2-carboxy-L-threo-pentonate
